Reaction: NADH + (R)-2-methyl-3-oxopropanoate = M_3_Hydroxy_isobutyrate + NAD(+)
Not balanced or not checked.
Compounds:
- NADH (MNXM10; chebi:57945), C21H27N7O14P2, charge -2, SMILES NC(=O)C1=CN([C@@H]2O[C@H](COP(=O)([O-])OP(=O)([O-])OC[C@H]3O[C@@H](N4C=NC5=C4N=CN=C5N)[C@H](O)[C@@H]3O)[C@@H](O)[C@H]2O)C=CC1
- (R)-2-methyl-3-oxopropanoate (MNXM13749; chebi:141212), C4H5O3, charge -1, SMILES C[C@H](C=O)C(=O)[O-]
- M_3_Hydroxy_isobutyrate (MNXM12158; seedM:cpd16269)
- NAD(+) (MNXM8; chebi:57540), C21H26N7O14P2, charge -1, SMILES NC(=O)C1=CC=C[N+]([C@@H]2O[C@H](COP(=O)([O-])OP(=O)([O-])OC[C@H]3O[C@@H](N4C=NC5=C4N=CN=C5N)[C@H](O)[C@@H]3O)[C@@H](O)[C@H]2O)=C1

The same reaction in each source database:
- ModelSEED: NAD + M_3_Hydroxy_isobutyrate = NADH + H+ + M_R_Methylmalonate_semialdehyde

Names: 3-Hydroxyisobutyrate-dehydrogenase; 3HIBUTD; 3_Hydroxyisobutyrate_dehydrogenase

Source identifiers: ModelSEED rxn11393
MetaNetX MNXR136665
